Organisms with evidence: Pseudomonas aeruginosa PAO1, Homo sapiens
Source: MetaCyc

Steps:
1. decanoate + ATP + coenzyme A => decanoyl-CoA + AMP + diphosphate (EC 6.2.1.2, 6.2.1.3)
   enzyme: decanoate--CoA ligase [Pseudomonas aeruginosa], encoded by fadD2 (Q9HYU3), fadD1 (Q9HYU4)
2. decanoyl-CoA + an oxidized electron-transfer flavoprotein + H+ => (2E)-dec-2-enoyl-CoA + a reduced electron-transfer flavoprotein (EC 1.3.8.7)
   enzyme: decanoyl-CoA dehydrogenase [Homo sapiens], encoded by ACADM (P11310); located in mitochondrion
   enzyme: medium-chain acyl-CoA dehydrogenase [Pseudomonas aeruginosa], encoded by fadE (Q9I028)
3. (2E)-dec-2-enoyl-CoA + H2O <=> (S)-3-hydroxydecanoyl-CoA (EC 4.2.1.74)
   enzyme: trans-Δ2-decenoyl-CoA hydratase [Pseudomonas aeruginosa], encoded by fadB (PA3014)
4. (S)-3-hydroxydecanoyl-CoA + NAD+ => 3-oxodecanoyl-CoA + NADH + H+ (EC 1.1.1.35)
   enzyme: (S)-3-hydroxydecanoyl-CoA dehydrogenase [Pseudomonas aeruginosa], encoded by fadB (PA3014)
5. 3-oxodecanoyl-CoA + coenzyme A => octanoyl-CoA + acetyl-CoA (EC 2.3.1.16)
   enzyme: acetyl-CoA C-octanoyltransferase [Pseudomonas aeruginosa], encoded by fadA (PA3013)
6. octanoyl-CoA + a malonyl-[acp] + H+ => a 3-oxodecanoyl-[acp] + CO2 + coenzyme A (EC 2.3.1.207)
   enzyme: β-ketodecanoyl-[acyl-carrier-protein] synthase [Pseudomonas aeruginosa], encoded by PA3286

Genes (7): fadD2, fadD1, ACADM, fadE, fadB, fadA, PA3286

Pathway name: fatty acid salvage

Identifier: PWY-7094
Synonyms: β-oxidation degradation - de novo fatty acid biosynthesis shunt
Pathway class: Fatty Acid Biosynthesis
Linked pathways: a 3-oxodecanoyl-[acp] -> fatty acid elongation -- saturated
Expected taxonomic range: Bacteria
Key reactions: beta-ketodecanoyl-[acyl-carrier-protein] synthase
